Type: synthetic organic

Targets:
1. GABAB1 [Gabbr1] (antagonist; pIC50 8.7-8.8; rat; PMID 9069281)
2. GABAB receptor [GABBR1|GABBR2|KCTD8|KCTD12|KCTD16] (antagonist; pKi 8.1-8.2; human; PMID 11082110, 12663046)

Ligand: CGP 54626A